ATF1 (SGD:S000005904)
Organism: Saccharomyces cerevisiae S288C
Type: Gene Ontology causal activity model

Annotated activities:
- ATF1 has alcohol O-acetyltransferase activity [direct assay: PMID 8085822]
- ATF1 acts in ether biosynthetic process [mutant phenotype: PMID 23200656]
Other statements:
- ATF1 (located in endoplasmic reticulum) [high throughput direct assay: PMID 26928762]
- ATF1 (located in lipid droplet) [direct assay: PMID 15042596]